Integrin signalling pathway

Organism: multiple species (generic pathway)
Source: PANTHER Pathway P00034

Outcomes:
- Actin polymerization: regulated by: Rac {active}
- Actin polymerization: regulated by: Cdc42 {active}
- Actin polymerization: regulated by: Complex (Vinculin/PIP2/ Arp2/3)
- Actin polymerization: regulated by: Complex (Vinculin/PIP2/ VASP)
- Actin stress fibers: regulated by: Rho {active}

The integrin signalling pathway is triggered when integrins in the cell membrane bind to extracellular matrix components. Downstream events include actin reorganization and activation of MAPK and other signalling cascades.
Medline=10446041
Medline=11017872
Medline=11707510
Medline=11807174
Medline=12640026
Medline=12743027
PMID: 10446041
PMID: 11017872
PMID: 11707510
PMID: 11807174
PMID: 12640026
PMID: 12743027

Steps (the source gives no order; links and order are inferred where one step's product is used by another):

Step 1: Heterodimer association
Equation: Complex (Fibronectin/Laminin/ Collagen) + Complex (Integrin beta/Integrin _alpha) [cytoplasm] → Complex (Integrin beta/Integrin _alpha/ Integrin beta/Integrin _alpha/ Collagen/Laminin/ Fibronectin) [cytoplasm]
Where:
  Complex (Fibronectin/Laminin/ Collagen) = complex of Collagen, Fibronectin, Laminin
  Collagen: family of Homo sapiens COL4A6, COL16A1, COL10A1, COL15A1, COL12A1, COL14A1, COL4A4, COL1A1, COL4A3, COL13A1, COL5A3, COL5A2, COL9A1, COL6A2, COL17A1, COL4A2, COL4A5, COL2A1, COL9A2, COL3A1, COL27A1, COL11A1, COL8A2, COL9A3, COL5A1, COL1A2, COL4A1, COL11A2, COL6A1, COL8A1, ITGA8, COL20A1, COL6A3; Bos taurus COL10A1, COL8A1, COL6A1, COL4A5, COL14A1, COL1A2, COL11A2, ITGA8, COL2A1, COL8A2, COL1A1; Caenorhabditis briggsae A0AAE9FCB0, A0AAE9JE13; Caenorhabditis elegans cle-1, emb-9, let-2; Canis lupus familiaris COL14A1, COL2A1, COL11A1, ITGA8, COL4A5, COL5A2, COL1A1, COL9A1, COL1A2; Danio rerio col1a2; Drosophila melanogaster vkg, Col4a1; Gallus gallus COL6A3, COL14A1, COL12A1, COL9A3, COL9A1, COL6A1, COL1A2, COL10A1, COL20A1, COL5A1, COL6A2; Macaca mulatta COL2A1, COL12A1, COL6A1, COL14A1, COL8A1, COL11A1, COL11A2, COL6A2, COL3A1, COL4A3, COL17A1, COL5A2, ITGA8, COL16A1, COL1A1, COL6A3, COL4A1, COL4A6, COL8A2, COL9A1, COL13A1, COL4A4; Monodelphis domestica F7CV32, COL8A1, F6SPW3, COL12A1, COL11A1; Mus musculus Col8a1, Col3a1, Col1a1, Col11a1, Col4a4, Col8a2, Col9a3, Col4a6, Col4a5, Col5a3, Col6a6, Col6a1, Col6a2, Col2a1, Col4a2, Col18a1, Itga8, Col5a2, Col5a1, Col4a1, Col11a2, Col17a1, Col4a3, Col9a1, Col10a1, Vwa2, Col14a1, Col13a1, Col12a1, Col1a2; Ornithorhynchus anatinus COL5A1; Pan troglodytes COL9A1, COL4A3, ITGA8, COL17A1, COL14A1, COL12A1, COL4A5, COL11A2, COL8A2, COL2A1, COL9A3, COL10A1, COL16A1, COL4A4, COL1A2, COL3A1, COL20A1, COL8A1, COL5A2, COL4A2, COL6A3, COL4A1, COL11A1, COL13A1, COL15A1, COL1A1, COL4A6; Rattus norvegicus Col11a2, Itga8, Col13a1, Col1a2, Col3a1, Col2a1, Col5a2, Col5a3, Col4a1, Col6a1, Col9a2, Col9a3, Col5a1, Col8a1, Col6a2, Col1a1, Col8a2; Strongylocentrotus purpuratus GeneID_373268; Xenopus tropicalis col2a1
  Fibronectin: family of Homo sapiens FN1; Bos taurus FN1; Danio rerio fn1a; Macaca mulatta FN1; Mus musculus Fn1; Pan troglodytes FN1; Rattus norvegicus Fn1
  Laminin: family of Homo sapiens LAMA5, LAMB3, LAMB2, LAMC2, LAMA4, LAMA1, LAMC3, LAMC1, LAMB4, LAMA2, NTN4, LAMB1, LAMA3; Anopheles gambiae AGAP001381, 1269597; Bos taurus LAMB1, LAMA4, NTN4, LAMB2; Caenorhabditis elegans lam-3, lam-2, epi-1; Canis lupus familiaris LAMC1, LAMA4, LAMB2; Drosophila melanogaster LanB1, LanB2, LanA, wb; Gallus gallus LAMB2; Macaca mulatta LAMC1, LAMB2, NTN4, LAMB1, LAMC2, LAMA4, LAMA3, LAMA2; Monodelphis domestica LAMB1; Mus musculus Lama1, Lamc1, Lama4, Ntn4, Lama5, Megf9, Lamc2, Lamb1, Lamb3, Lamb2, Lama2, Lamc3; Pan troglodytes LAMC3, LAMA4, LAMC1, LAMB3, LAMC2, LAMA2, LAMA3, LAMA1, LAMB4, NTN4, LAMB2; Rattus norvegicus Lamb1, Lama5, Megf9, Lamc1, Lama1, Lamc2, Lamc3, Lamb3, Lama2
  Complex (Integrin beta/Integrin _alpha) = complex of Integrin beta, Integrin alpha
  Integrin beta: family of Homo sapiens ITGB4, ITGB1, ITGB7, ITGB6, ITGB8, ITGB5, ITGB2, ITGBL1; Anopheles gambiae 1279656, 1272405; Bos taurus ITGB6, ITGB1, ITGB2, ITGB8, ITGB5, ITGB3; Caenorhabditis elegans pat-3; Canis lupus familiaris ITGBL1, ITGB8, ITGB3, ITGB1, ITGB6; Drosophila melanogaster Itgbn, mys; Gallus gallus ITGB1, ITGB3, ITGB2; Macaca mulatta ITGB8, ITGBL1, ITGB6, ITGB5, ITGB3; Monodelphis domestica ITGB1; Mus musculus Itgb6, Itgb1, Itgb2, Itgb2l, Itgb5, Itgbl1, Itgb7, Itgb3; Pan troglodytes ITGB7, ITGBL1, ITGB4, ITGB1, ITGB8, ITGB6, ITGB5; Rattus norvegicus Itgb6, Itgb1, Itgb4, Itgbl1, Itgb7, Itgb2
  Integrin alpha: family of Homo sapiens ITGAX, ITGA2, ITGAD, ITGA1, ITGAL, ITGA4, ITGA2B, ITGAV, ITGAM, ITGA9, ITGAE, DMBT1, ITGA5, ITGA7, ITGA6, ITGA10, ITGA8, ITGA3, ITGA11; Anopheles gambiae AGAP006826, 1274451; Bos taurus ITGA6, ITGA10, ITGA11, ITGAV, ITGA3, ITGA1, ITGA8, ITGA4, ITGA2, ITGA9; Caenorhabditis elegans ina-1; Canis lupus familiaris PELO, ITGA10, ITGA6, ITGA7, ITGA8, ITGA9; Drosophila melanogaster ItgaPS4, scb, if, ItgaPS5; Gallus gallus ITGA6, ITGAV; Macaca mulatta ITGA4, ITGA10, ITGA3, ITGA11, ITGA2B, ITGA9, ITGA5, ITGA8, ITGA2, ITGA1, ITGA6, ITGAV; Mus musculus Itga3, Itgax, Itgam, Itga9, Itga5, Itgav, Itga6, Itga10, Itga8, Itga7, Itga2, Itgal, Itga2b, Itgae, Itga1, Itga4; Pan troglodytes ITGA8, ITGAE, ITGA5, ITGA6, ITGA3, ITGAV, ITGA11, ITGA10, ITGA1, ITGA2, ITGA7, ITGA2B, ITGA9, ITGAM, ITGA4; Rattus norvegicus Itga8, Itga5, Itga9, Itga11, Itga1, Itgad, Itga2b, Itga10, Itga3, Itga7, Itga2, Itga6, Itga4; Strongylocentrotus purpuratus GeneID_373268
  Complex (Integrin beta/Integrin _alpha/ Integrin beta/Integrin _alpha/ Collagen/Laminin/ Fibronectin) = complex of 2 Integrin alpha {active}, Collagen, 2 Integrin beta {active}, Laminin, Fibronectin
Next: step 33, step 3

Step 2: Heterodimer association
Equation: Complex (Fibronectin/Laminin/ Collagen) + Complex (Integrin beta/Integrin _alpha) [cytoplasm] → Complex (Integrin beta/Integrin _alpha/ Integrin beta/Integrin _alpha/ Collagen/Laminin/ Fibronectin) [cytoplasm]
Next: step 33, step 3

Step 3: Heterodimer association
Equation: Complex (alpha actinin/Actin) + Talin + Filamin + Complex (Vinculin/Actin) + Complex (Integrin beta/Integrin _alpha/ Integrin beta/Integrin _alpha/ Collagen/Laminin/ Fibronectin) + Paxillin → Complex (Integrin _alpha/Paxillin/ Integrin beta/Talin/ Vinculin/Actin/ Integrin _alpha/alpha actinin/ Actin/Integrin beta/ Filamin/Collagen/ Laminin/Fibronectin)
Takes place in: cytoplasm
Where:
  Complex (alpha actinin/Actin) = complex of alpha actinin, Actin
  alpha actinin: family of Homo sapiens ACTN1, ACTN2, ACTN4, MICALL1; Bos taurus ACTN3, ACTN2, ACTN4, ACTN1; Caenorhabditis elegans atn-1; Canis lupus familiaris ACTN1, ACTN2; Danio rerio actn1; Dictyostelium discoideum abpA; Gallus gallus ACTN2, ACTN1; Macaca mulatta ACTN4, ACTN2, ACTN3, ACTN1; Monodelphis domestica ACTN1, ACTN3, ACTN4; Mus musculus Actn2, Actn1, Actn4, Actn3; Ornithorhynchus anatinus ACTN2; Pan troglodytes ACTN4, ACTN2, MICALL1, ACTN1; Rattus norvegicus Actn2, Actn4, Actn3, Actn1; Xenopus tropicalis actn4
  Actin: family of Homo sapiens ACTB, ACTBL2, ACTG1; Bos taurus ACTG2, ACTA1, ACTG1, ACTA2, ACTB, ACTC1; Branchiostoma floridae LOC118428830; Caenorhabditis elegans act-5; Canis lupus familiaris ACTB; Cryptococcus deneoformans JEC21 CNA04650; Danio rerio actb2, actb1; Dictyostelium discoideum act22; Gallus gallus ACTG1L; Macaca mulatta ACTG1; Monodelphis domestica LOC130456557, ACTG1, LOC100029767, ACTBL2, LOC103092677, LOC100016601, LOC100020439; Monosiga brevicollis MONBRDRAFT_37852; Mus musculus Actb, Actg1, Actbl2; Nematostella vectensis NEMVEDRAFT_v1g242065, NEMVEDRAFT_v1g169611, NEMVEDRAFT_v1g234494, NEMVEDRAFT_v1g210933; Ornithorhynchus anatinus LOC100092493, ACTB; Pan troglodytes ACTB, ACTBL2; Puccinia graminis f. sp. tritici CRL 75-36-700-3 PGTG_05488; Rattus norvegicus Actb, Actbl2, Actg1; Xenopus tropicalis actg1, actb
  Talin: family of Homo sapiens TLN1; Bos taurus TLN1; Canis lupus familiaris TLN1; Drosophila melanogaster rhea; Macaca mulatta TLN1; Monodelphis domestica TLN1; Mus musculus Tln1; Ornithorhynchus anatinus TLN1; Pan troglodytes TLN1; Rattus norvegicus Tln1
  Filamin: family of Homo sapiens FLNB, FLNA; Bos taurus FLNB; Canis lupus familiaris FLNA; Gallus gallus FLNB; Macaca mulatta FLNA, FLNB; Mus musculus Flnb, Flna; Pan troglodytes FLNB; Rattus norvegicus Flna, Flnb
  Complex (Vinculin/Actin) = complex of Vinculin, Actin
  Vinculin: family of Homo sapiens VCL; Drosophila melanogaster Vinc; Gallus gallus VCL; Mus musculus Vcl; Pan troglodytes VCL; Rattus norvegicus Vcl
  Paxillin: family of Homo sapiens PXN; Dictyostelium discoideum paxB; Drosophila melanogaster Pax; Gallus gallus PXN; Mus musculus Pxn; Pan troglodytes PXN; Rattus norvegicus Pxn
  Complex (Integrin _alpha/Paxillin/ Integrin beta/Talin/ Vinculin/Actin/ Integrin _alpha/alpha actinin/ Actin/Integrin beta/ Filamin/Collagen/ Laminin/Fibronectin) = complex of Filamin, 2 Integrin beta {active}, Collagen, 2 Integrin alpha {active}, 2 Actin, Vinculin, Laminin, alpha actinin, Talin, Fibronectin, Paxillin
Next: step 4

Step 4: Heterodimer association
Equation: Complex (ILK/PINCH/ Parvin) {form 1} + FAK + Complex (Integrin _alpha/Paxillin/ Integrin beta/Talin/ Vinculin/Actin/ Integrin _alpha/alpha actinin/ Actin/Integrin beta/ Filamin/Collagen/ Laminin/Fibronectin) → Complex (Integrin beta/Integrin _alpha/ Paxillin/FAK/ Talin/Vinculin/ Actin/Integrin _alpha/ alpha actinin/Actin/ Integrin beta/Filamin/ Collagen/Laminin/ Fibronectin)
Takes place in: cytoplasm
Where:
  Complex (ILK/PINCH/ Parvin) {form 1} = complex of Parvin, PINCH, ILK
  Parvin: family of Homo sapiens PARVB, PARVA; Bos taurus PARVA; Danio rerio parvaa; Gallus gallus PARVB; Monodelphis domestica PARVA; Mus musculus Parvb, Parva; Pan troglodytes PARVA; Rattus norvegicus Parva, Parvb
  PINCH: family of Homo sapiens LIMS2, LIMS1; Bos taurus LIMS2; Drosophila melanogaster stck; Macaca mulatta LIMS1; Monodelphis domestica LIMS2; Mus musculus Lims1, Lims2; Pan troglodytes LIMS2; Rattus norvegicus Lims1, Lims2
  ILK: family of Homo sapiens ILK; Bos taurus ILK; Canis lupus familiaris ILK; Danio rerio ilk; Drosophila melanogaster Ilk; Macaca mulatta ILK; Monodelphis domestica A0A5F8GJ56; Mus musculus Ilk; Rattus norvegicus Ilk
  FAK: family of Homo sapiens PTK2B, PTK2; Bos taurus PTK2B, PTK2; Caenorhabditis briggsae A0AAE9J3M1; Caenorhabditis elegans kin-32; Canis lupus familiaris PTK2B, PTK2; Danio rerio ptk2ab; Gallus gallus PTK2; Macaca mulatta PTK2B; Monodelphis domestica F6Z395; Mus musculus Ptk2b, Ptk2; Pan troglodytes PTK2, PTK2B; Rattus norvegicus Ptk2, Ptk2b
  Complex (Integrin beta/Integrin _alpha/ Paxillin/FAK/ Talin/Vinculin/ Actin/Integrin _alpha/ alpha actinin/Actin/ Integrin beta/Filamin/ Collagen/Laminin/ Fibronectin) = complex of 2 Integrin beta {active}, 2 Integrin alpha {active}, Talin, Paxillin, 2 Actin, Complex (ILK/PINCH/ Parvin) {form 2}, Laminin, alpha actinin, Filamin, Vinculin, FAK, Collagen, Fibronectin
  Complex (ILK/PINCH/ Parvin) {form 2} = complex of Parvin, ILK {active}, PINCH
Next: step 5

Step 5: State transition
Equation: Complex (Integrin beta/Integrin _alpha/ Paxillin/FAK/ Talin/Vinculin/ Actin/Integrin _alpha/ alpha actinin/Actin/ Integrin beta/Filamin/ Collagen/Laminin/ Fibronectin) → FAK {active}
Takes place in: cytoplasm
Catalyst: FAK
Next: step 28, step 23, step 20, step 6, step 9, step 30

Step 6: State transition
Equation: Paxillin → Paxillin
Takes place in: cytoplasm
Catalyst: FAK {active}
Next: step 7, step 18, step 16, step 19

Step 7: Heterodimer association
Equation: PTP-PEST + Paxillin → Complex (Paxillin/PTP-PEST) {active}
Takes place in: cytoplasm
Where:
  PTP-PEST: family of Homo sapiens PTPN12; Canis lupus familiaris PTPN12; Macaca mulatta PTPN12; Mus musculus Ptpn12; Pan troglodytes PTPN12; Rattus norvegicus Ptpn12
  Complex (Paxillin/PTP-PEST) {active} = complex of PTP-PEST, Paxillin
Next: step 8

Step 8: State transition
Equation: p130CAS → p130CAS
Takes place in: cytoplasm
Catalyst: Complex (Paxillin/PTP-PEST) {active}
Where:
  p130CAS: family of Homo sapiens BCAR1; Canis lupus familiaris BCAR1; Mus musculus Bcar1; Pan troglodytes BCAR1; Rattus norvegicus Bcar1
Next: step 9

Step 9: State transition
Equation: p130CAS → p130CAS
Takes place in: cytoplasm
Catalyst: FAK {active}
Next: step 14, step 10, step 8

Step 10: Heterodimer association
Equation: Crk + p130CAS + C3G → Complex (Crk/C3G/ p130CAS) {active}
Takes place in: cytoplasm
Where:
  Crk: family of Homo sapiens CRK, CRKL; Bos taurus CRK; Canis lupus familiaris CRKL; Mus musculus Crkl, Crk; Ornithorhynchus anatinus CRKL; Pan troglodytes CRKL; Rattus norvegicus Crk, Crkl; Xenopus tropicalis crk
  C3G: family of Homo sapiens RAPGEF1; Drosophila melanogaster C3G; Macaca mulatta RAPGEF1; Pan troglodytes RAPGEF1
  Complex (Crk/C3G/ p130CAS) {active} = complex of p130CAS, Crk, C3G
Next: step 11

Step 11: State transition
Equation: Rap1 → Rap1 {active}
Takes place in: cytoplasm
Catalyst: Complex (Crk/C3G/ p130CAS) {active}
Where:
  Rap1: family of Homo sapiens RAP2C, RAP2A, RAP2B, DNAJC27, RAP1A, RAP1B; Anopheles gambiae 1281247; Bos taurus RAP2B, RAP1B, DNAJC27, RAP1A, RAP2C; Canis lupus familiaris DNAJC27, RAP1B; Danio rerio rap1b, rap2ab, rap1aa, rap2b, rap2aa, rap2c; Dictyostelium discoideum rapA; Dictyostelium purpureum rapA; Drosophila melanogaster Rap2l, Rap1; Entamoeba histolytica HM-1:IMSS EHI_058090, EHI_049030; Gallus gallus DNAJC27, RAP1B, RAP2A; Macaca mulatta RAP2B, DNAJC27, RAP2C, RAP1A, LOC693750; Monodelphis domestica DNAJC27, RAP2A, RAP2B, RAP1B; Mus musculus Rap2a, Rap1b, Rap2b, Dnajc27, Rap1a, Rap2c; Ornithorhynchus anatinus RAP1B, RAP2C; Pan troglodytes RAP1A, RAP2B, DNAJC27, RAP2A, RAP1B; Rattus norvegicus Rap2b, Rap1b, Dnajc27, Rap2c, Rap1a; Xenopus tropicalis rap1b, rap2a
Next: step 12

Step 12: State transition
Equation: B-Raf → B-Raf {active}
Takes place in: cytoplasm
Catalyst: Rap1 {active}
Where:
  B-Raf: family of Homo sapiens BRAF; Bos taurus BRAF; Gallus gallus BRAF; Mus musculus Braf; Pan troglodytes BRAF
Next: step 13

Step 13: State transition
Equation: MEK → MEK {active}
Takes place in: cytoplasm
Catalyst: B-Raf {active}
Where:
  MEK: family of Homo sapiens MAP2K1, MAP2K3, MAP2K4, MAP2K2; Bos taurus MAP2K1; Canis lupus familiaris MAP2K2; Danio rerio map2k4a; Drosophila melanogaster Mkk4; Gallus gallus MAP2K2; Macaca mulatta MAP2K1, MAP2K4; Monodelphis domestica MAP2K1; Mus musculus Map2k4, Map2k3, Map2k2, Map2k1; Ornithorhynchus anatinus MAP2K3; Pan troglodytes MAP2K4, MAP2K1, MAP2K2; Rattus norvegicus Map2k1, Map2k3, Map2k2
Next: step 42, step 43, step 44

Step 14: Heterodimer association
Equation: Crk + p130CAS + Dock180 + ELMO → Complex (p130CAS/Crk/ Dock180/ELMO) {active}
Takes place in: cytoplasm
Where:
  Dock180: family of Homo sapiens DOCK1; Caenorhabditis elegans ced-5; Macaca mulatta DOCK1; Mus musculus Dock1; Pan troglodytes DOCK1
  ELMO: family of Homo sapiens ELMO1, ELMO2; Bos taurus ELMO2, ELMO1; Canis lupus familiaris ELMO2; Gallus gallus ELMO2, ELMO1; Macaca mulatta ELMO2, ELMO1; Monodelphis domestica ELMO2; Mus musculus Elmo1, Elmo2; Pan troglodytes ELMO2; Rattus norvegicus Elmo1, Elmo2
  Complex (p130CAS/Crk/ Dock180/ELMO) {active} = complex of p130CAS, ELMO, Dock180, Crk
Next: step 15

Step 15: State transition
Equation: Rac → Rac {active}
Takes place in: cytoplasm
Catalyst: Complex (p130CAS/Crk/ Dock180/ELMO) {active}
Where:
  Rac: family of Homo sapiens RAC2, RAC1; Bos taurus RAC2; Branchiostoma floridae LOC118428683; Danio rerio rac3b, rac1a, rac1b, rac3a; Dictyostelium discoideum racB, rac1B, racC; Dictyostelium purpureum rac1A, racC; Drosophila melanogaster Rac1; Entamoeba histolytica HM-1:IMSS RACG, EHI_197840, RACA; Gallus gallus RAC1; Macaca mulatta A0A5F8A3D7; Mus musculus Rac1; Rattus norvegicus Rac1; Xenopus tropicalis rac1
Next: step 47, Actin polymerization

Step 16: Heterodimer association
Equation: Paxillin + Csk → Complex (Csk/Paxillin)
Takes place in: cytoplasm
Where:
  Csk: family of Homo sapiens CSK; Bos taurus CSK; Canis lupus familiaris CSK; Gallus gallus CSK; Macaca mulatta CSK; Monodelphis domestica CSK; Mus musculus Csk; Pan troglodytes CSK; Rattus norvegicus Csk; Xenopus tropicalis csk
  Complex (Csk/Paxillin) = complex of Csk, Paxillin
Next: step 17

Step 17: State transition
Equation: Src → Src {active}
Takes place in: cytoplasm
Negative regulators: Complex (Csk/Paxillin)
Where:
  Src: family of Homo sapiens SRC; Bos taurus SRC; Caenorhabditis briggsae A0AAE9DTB6; Caenorhabditis elegans src-1; Canis lupus familiaris SRC; Drosophila melanogaster Src64B, Src42A; Gallus gallus SRC; Monodelphis domestica SRC; Mus musculus Src, Frk; Pan troglodytes SRC; Rattus norvegicus Src; Strongylocentrotus purpuratus GeneID_373472

Step 18: Heterodimer association
Equation: Abl + Paxillin → Complex (Abl/Paxillin)
Takes place in: cytoplasm
Where:
  Abl: family of Mus musculus Abl1; Rattus norvegicus Abl1
  Complex (Abl/Paxillin) = complex of Paxillin, Abl

Step 19: Heterodimer association
Equation: Crk + Paxillin → Complex (Paxillin/Crk)
Takes place in: cytoplasm
Where:
  Complex (Paxillin/Crk) = complex of Paxillin, Crk

Step 20: State transition
Equation: FAK {active} → FAK {active}
Takes place in: cytoplasm
Catalyst: Src
Next: step 21

Step 21: Heterodimer association
Equation: Grb2 + SOS + FAK {active} → Complex (Grb2/SOS/ FAK)
Takes place in: cytoplasm
Where:
  Grb2: family of Bos taurus GRAP; Danio rerio grb2a, grb2b; Mus musculus Grap, Grb2
  SOS: family of Homo sapiens SOS1, SOS2; Bos taurus SOS1; Canis lupus familiaris SOS2, SOS1; Drosophila melanogaster Sos; Macaca mulatta SOS2; Monodelphis domestica A0A5F8GMH3, SOS2; Mus musculus Sos2, Sos1; Ornithorhynchus anatinus SOS2, SOS1; Pan troglodytes SOS1, SOS2; Rattus norvegicus Sos2, Sos1
  Complex (Grb2/SOS/ FAK) = complex of Grb2, SOS, FAK {active}
Next: step 22

Step 22: State transition
Equation: Ras → Ras {active}
Takes place in: cytoplasm
Catalyst: Complex (Grb2/SOS/ FAK)
Where:
  Ras: family of Homo sapiens HRAS, RRAS, NRAS; Aspergillus nidulans FGSC A4 rasA; Bos taurus RRAS, NRAS, KRAS; Caenorhabditis briggsae A0AAE9AFB2; Caenorhabditis elegans let-60; Canis lupus familiaris RRAS; Cryptococcus deneoformans JEC21 RAS1; Danio rerio hrasb, kras, hrasa, nras; Dictyostelium discoideum rasG, rasB; Dictyostelium purpureum rasB, rasG; Drosophila melanogaster Ras85D; Gallus gallus HRAS, NRAS; Macaca mulatta HRAS, RRAS; Monodelphis domestica KRAS, NRAS, F7F5X1; Mus musculus Rras, Nras, Hras; Nematostella vectensis NEMVEDRAFT_v1g247341; Neurospora crassa OR74A ras-1; Pan troglodytes NRAS, RRAS, HRAS; Rattus norvegicus Rras, Nras; Saccharomyces cerevisiae S288C RAS2, RAS1
Next: step 38, step 39

Step 23: State transition
Equation: PI3K → PI3K {active}
Takes place in: cytoplasm
Catalyst: FAK {active}
Where:
  PI3K: family of Homo sapiens PIK3CD, PIK3R2, PIK3C2B, PIK3C3, PIK3R3, PIK3C2A, PIK3CA, PIK3R1, PIK3CG, PIK3CB; Anopheles gambiae AGAP010273, AGAP011036; Arabidopsis thaliana VPS34; Bos taurus PIK3R1, PIK3C2B, PIK3CB, PIK3C3, PIK3R2, PIK3CA, PIK3CD, PIK3R3; Caenorhabditis elegans age-1, vps-34, piki-1; Canis lupus familiaris PIK3CA, PIK3CB, PIK3C3, PIK3R1, LOC100856339, PIK3R2, PIK3CG; Dictyostelium discoideum pikB, pikC, pikA; Drosophila melanogaster Pi3K68D, Pi3K92E, Pi3K21B; Gallus gallus PIK3R1, PIK3CA; Macaca mulatta PIK3C3, PIK3C2A, PIK3CB, PIK3CA, PIK3CG, PIK3R1, PIK3CD, PIK3R2; Monodelphis domestica PIK3CA, PIK3C2B, PIK3R1, PIK3C3, A0A5F8GWH0; Mus musculus Pik3cb, Pik3ca, Pik3r2, Pik3c3, Pik3c2b, Pik3c2g, Pik3cd, Pik3r3, Pik3c2a, Pik3r1, Pik3cg; Ornithorhynchus anatinus PIK3C3, PIK3R3, PIK3CB, PIK3CA; Pan troglodytes PIK3CB, PIK3R2, PIK3C3, PIK3R1, PIK3C2A, PIK3CA, PIK3CG, PIK3R3; Rattus norvegicus Pik3r3, Pik3cb, Pik3cg, Pik3c3, Pik3r2, Pik3c2a, Pik3ca, Pik3c2g, Pik3c2b, Pik3cd; Saccharomyces cerevisiae S288C VPS34; Schizosaccharomyces pombe 972h- pik3; Xenopus tropicalis pik3ca
Next: step 24

Step 24: State transition
Equation: PI3K {active} → PIP2
Takes place in: cytoplasm
Next: step 25

Step 25: Heterodimer association
Equation: Vinculin + PIP2 → Complex (PIP2/Vinculin)
Takes place in: cytoplasm
Where:
  Complex (PIP2/Vinculin) = complex of PIP2, Vinculin {active}
Next: step 26, step 27

Step 26: Heterodimer association
Equation: Arp2/3 + Complex (PIP2/Vinculin) → Complex (Vinculin/PIP2/ Arp2/3)
Takes place in: cytoplasm
Where:
  Arp2/3: family of Homo sapiens ARPC2, ARPC1B, ARPC5L, ARPC5, ARPC1A, ARPC3; Bos taurus ARPC1B, ARPC5, ARPC1A, ARPC5L, ARPC2, ARPC3; Caenorhabditis briggsae A0AAE9E104; Caenorhabditis elegans arx-7; Canis lupus familiaris ARPC1B, A0A8I3N5B8; Danio rerio arpc1a, arpc5b; Dictyostelium discoideum arcE; Drosophila melanogaster Arpc1, Arpc5, Arpc3B, Arpc2; Gallus gallus RCJMB04_17n4; Macaca mulatta ARPC3; Monodelphis domestica F6X9N6, LOC103104271, F6U132, ARPC5L; Mus musculus Arpc1a, Arpc2, Arpc3, Arpc5, Arpc1b; Ornithorhynchus anatinus ARPC3, ARPC1A; Pan troglodytes ARPC2, ARPC1A, ARPC1B, ARPC5, ARPC3, ARPC5L; Rattus norvegicus Arpc3, Arpc2, Arpc5, Arpc1b; Xenopus tropicalis arpc2
  Complex (Vinculin/PIP2/ Arp2/3) = complex of Vinculin {active}, PIP2, Arp2/3
Next: Actin polymerization

Step 27: Heterodimer association
Equation: Complex (PIP2/Vinculin) + VASP → Complex (Vinculin/PIP2/ VASP)
Takes place in: cytoplasm
Where:
  VASP: family of Homo sapiens VASP; Canis lupus familiaris VASP; Mus musculus Vasp; Rattus norvegicus Vasp
  Complex (Vinculin/PIP2/ VASP) = complex of PIP2, Vinculin {active}, VASP
Next: Actin polymerization

Step 28: State transition
Equation: GRAF → GRAF {active}
Takes place in: cytoplasm
Catalyst: FAK {active}
Where:
  GRAF: family of Homo sapiens ARHGAP10, ARHGAP26; Bos taurus ARHGAP26, ARHGAP10; Gallus gallus ARHGAP26; Macaca mulatta ARHGAP10, ARHGAP26; Monodelphis domestica ARHGAP26; Mus musculus Arhgap26, Arhgap10; Pan troglodytes ARHGAP10, ARHGAP26; Rattus norvegicus Arhgap26, Arhgap10
Next: step 29

Step 29: State transition
Equation: Rho → Rho {active}
Takes place in: cytoplasm
Catalyst: GRAF {active}
Where:
  Rho: family of Homo sapiens RHOA, RHOB, RND2, RHOC, RND3, RND1; Aspergillus nidulans FGSC A4 rhoA; Bos taurus RHOA, RND1, RHOB, RHOC, RND3, RND2; Caenorhabditis briggsae A0AAE9AC49; Caenorhabditis elegans rho-1; Candida albicans SC5314 RHO1; Canis lupus familiaris RND1, RND2; Danio rerio rnd3a, rhoab, rhoaa; Drosophila melanogaster Rho1; Eremothecium gossypii ATCC 10895 RHO4, RHO1; Gallus gallus cRhoB, RHOC, RND3; Macaca mulatta RND2, RND3; Monodelphis domestica RHOA, RND3, RND2; Mus musculus Rhob, Rhoa, Rnd2, Rhoc, Rnd1, Rnd3; Nematostella vectensis NEMVEDRAFT_v1g243859; Ornithorhynchus anatinus RHOB; Pan troglodytes RHOA, RND1, RHOC, RND3; Rattus norvegicus Rhob, Rnd2, Rnd3, Rnd1, Rhoc; Saccharomyces cerevisiae S288C RHO4; Schizosaccharomyces pombe 972h- rho1, rho5; Sclerotinia sclerotiorum 1980 UF-70 SS1G_03867; Trichoplax adhaerens TRIADDRAFT_20369; Xenopus tropicalis rhob
Next: Actin stress fibers

Step 30: State transition
Equation: ASAP1 → ASAP1 {active}
Takes place in: cytoplasm
Catalyst: FAK {active}
Where:
  ASAP1: family of Homo sapiens ARFGAP1, ASAP1; Bos taurus ASAP1; Caenorhabditis elegans rfgp-1; Macaca mulatta ASAP1, ARFGAP1; Mus musculus Asap1, Arfgap1; Pan troglodytes ASAP1, ARFGAP1; Rattus norvegicus Arfgap1, Asap1; Sus scrofa ASAP1
Next: step 31, step 32

Step 31: State transition
Equation: Arf6 → Arf6 {active}
Takes place in: cytoplasm
Catalyst: ASAP1 {active}
Where:
  Arf6: family of Homo sapiens ARF6; Bos taurus ARF6; Danio rerio arf6b; Monodelphis domestica ARF6; Mus musculus Arf6; Nematostella vectensis NEMVEDRAFT_v1g166872; Ornithorhynchus anatinus LOC100093050, ARF6; Pan troglodytes ARF6; Rattus norvegicus Arf6

Step 32: State transition
Equation: Arf1 → Arf1 {active}
Takes place in: cytoplasm
Catalyst: ASAP1 {active}
Where:
  Arf1: family of Homo sapiens ARL1, ARF1; Arabidopsis thaliana ARFA1F; Bos taurus ARL1, ARF1; Branchiostoma floridae LOC118423893; Candida albicans SC5314 Q5AND9; Canis lupus familiaris ARL1; Chlamydomonas reinhardtii CHLRE_02g142687v5; Danio rerio arf2b, arl1, arf2a, arf1; Dictyostelium discoideum arfA; Dictyostelium purpureum arfA; Ixodes scapularis Arf79F; Monodelphis domestica ARL1, F6SY88, F6Z8M9; Mus musculus Arf1, Arl1; Pan troglodytes ARF1, ARL1; Rattus norvegicus Arf1, Arl1; Schizosaccharomyces pombe 972h- arf1; Trichoplax adhaerens TRIADDRAFT_63238; Xenopus tropicalis arl1

Step 33: Heterodimer association
Equation: Caveolin + Complex (Integrin beta/Integrin _alpha/ Integrin beta/Integrin _alpha/ Collagen/Laminin/ Fibronectin) → Complex (Integrin beta/Integrin _alpha/ Caveolin/Integrin _alpha/ Integrin beta/Collagen/ Laminin/Fibronectin)
Takes place in: cytoplasm
Where:
  Caveolin: family of Homo sapiens CAV1; Bos taurus CAV1; Canis lupus familiaris CAV1; Monodelphis domestica CAV1; Mus musculus Cav1; Pan troglodytes CAV1; Rattus norvegicus Cav1
  Complex (Integrin beta/Integrin _alpha/ Caveolin/Integrin _alpha/ Integrin beta/Collagen/ Laminin/Fibronectin) = complex of 2 Integrin beta {active}, Laminin, 2 Integrin alpha {active}, Collagen, Fibronectin, Fyn {active}, Caveolin
  Fyn: family of Homo sapiens FYN; Bos taurus FYN; Canis lupus familiaris FYN; Danio rerio fynb, fyna; Gallus gallus FYN; Macaca mulatta FYN; Monodelphis domestica A0A5F8GPV1; Mus musculus Fyn; Pan troglodytes FYN; Rattus norvegicus Fyn
Next: step 34

Step 34: State transition
Equation: Fyn → Fyn {active}
Takes place in: cytoplasm
Catalyst: Complex (Integrin beta/Integrin _alpha/ Caveolin/Integrin _alpha/ Integrin beta/Collagen/ Laminin/Fibronectin)
Next: step 35

Step 35: State transition
Equation: Shc → Shc
Takes place in: cytoplasm
Catalyst: Fyn {active}
Where:
  Shc: family of Homo sapiens SHC1; Bos taurus SHC1; Drosophila melanogaster Shc; Macaca mulatta SHC1; Mus musculus Shc1; Pan troglodytes SHC1; Rattus norvegicus Shc1
Next: step 36

Step 36: Heterodimer association
Equation: Shc + Grb2 + SOS → Complex (SOS/Grb2/ Shc) {active}
Takes place in: cytoplasm
Where:
  Complex (SOS/Grb2/ Shc) {active} = complex of Shc, Grb2, SOS
Next: step 37

Step 37: State transition
Equation: Ras → Ras {active}
Takes place in: cytoplasm
Catalyst: Complex (SOS/Grb2/ Shc) {active}
Next: step 38, step 39

Step 38: State transition
Equation: Raf → Raf {active}
Takes place in: cytoplasm
Catalyst: Ras {active}
Where:
  Raf: family of Homo sapiens RAF1, BRAF, ARAF; Bos taurus BRAF; Canis lupus familiaris ARAF, RAF1; Gallus gallus RAF1, BRAF; Macaca mulatta RAF1, ARAF; Monodelphis domestica F7BRK5; Mus musculus Raf1, Araf, Braf; Pan troglodytes RAF1, BRAF; Rattus norvegicus Araf, Raf1
Next: step 40, step 41

Step 39: State transition
Equation: Raf → Raf {active}
Takes place in: cytoplasm
Catalyst: Ras {active}
Next: step 40, step 41

Step 40: State transition
Equation: MEK → MEK {active}
Takes place in: cytoplasm
Catalyst: Raf {active}
Next: step 42, step 43, step 44

Step 41: State transition
Equation: MEK → MEK {active}
Takes place in: cytoplasm
Catalyst: Raf {active}
Next: step 42, step 43, step 44

Step 42: State transition
Equation: ERK → ERK {active}
Takes place in: cytoplasm
Catalyst: MEK {active}
Where:
  ERK: family of Homo sapiens MAP3K2, MAP3K5, MAPK10, MAPK6, MAPK3, MAP2K1, MAP3K4, MAPK13, MAP3K3; Bos taurus MAP2K1, MAP3K4, MAPK6, MAPK3, MAP3K5, MAP3K1, MAPK13, MAP3K2, MAP3K3; Candida albicans SC5314 CEK1; Canis lupus familiaris MAP3K3, MAPK6, MAP3K4, MAPK10, A0A8I3NHW4, MAPK13; Danio rerio mapk3, mapk10, mapk1; Gallus gallus MAPK6; Macaca mulatta MAP3K1, MAP3K3, MAP3K2, MAP3K5, MAP3K4, MAP2K1, MAPK10; Monodelphis domestica MAP3K3, MAPK6, MAPK3, F7AKA6, MAPK13, F7C2C6, MAP2K1; Mus musculus Map3k5, Map3k3, Mapk1, Map3k4, Map3k2, Mapk3, Mapk6, Map2k1, Map3k1, Mapk13; Pan troglodytes MAP3K5, MAPK13, MAP3K1, MAP3K2, MAPK6, MAPK3, MAP3K3, MAP2K1; Rattus norvegicus Mapk13, Mapk10, Map3k1, Mapk3, Map3k4, Map2k1, Map3k3, Map3k2, Mapk1, Mapk6

Step 43: State transition
Equation: ERK → ERK {active}
Takes place in: cytoplasm
Catalyst: MEK {active}

Step 44: State transition
Equation: ERK → ERK {active}
Takes place in: cytoplasm
Catalyst: MEK {active}

Step 45: State transition
Equation: Rho → Rho {active}
Takes place in: cytoplasm
Positive regulators: ?
Next: Actin stress fibers

Step 46: State transition
Equation: Rac → Rac {active}
Takes place in: cytoplasm
Positive regulators: ?
Next: step 47, Actin polymerization

Step 47: State transition
Equation: Jnk → Jnk {active}
Takes place in: cytoplasm
Catalyst: Rac {active}
Where:
  Jnk: family of Homo sapiens MAPK9, MAPK8, MAPK10; Bos taurus MAPK10; Caenorhabditis briggsae A0AAE9EUM1; Caenorhabditis elegans jnk-1; Canis lupus familiaris MAPK9, MAPK10; Danio rerio mapk8b, mapk10; Drosophila melanogaster bsk, Mkk4; Gallus gallus MAPK8, MAPK9, MAPK10; Macaca mulatta MAPK8, MAPK10; Monodelphis domestica MAPK9; Mus musculus Mapk9, Mapk10, Mapk8; Ornithorhynchus anatinus MAPK9; Pan troglodytes MAPK8, MAPK9; Rattus norvegicus Mapk9, Mapk10

Step 48: State transition
Equation: Cdc42 → Cdc42 {active}
Takes place in: cytoplasm
Positive regulators: ?
Where:
  Cdc42: family of Homo sapiens CDC42; Anopheles gambiae Cdc42; Canis lupus familiaris CDC42; Drosophila melanogaster Cdc42; Ixodes scapularis LOC120837088; Monodelphis domestica CDC42; Mus musculus Cdc42; Rattus norvegicus Cdc42; Xenopus tropicalis cdc42
Next: Actin polymerization

Members (166): ACTB, ACTBL2, ACTG1, ACTN1, ACTN2, ACTN4, ARAF, ARF1, ARF6, ARFGAP1, ARHGAP10, ARHGAP26, ARL1, ARPC1A, ARPC1B, ARPC2, ARPC3, ARPC5, ARPC5L, ASAP1, BCAR1, BRAF, CAV1, CDC42, COL10A1, COL11A1, COL11A2, COL12A1, COL13A1, COL14A1, COL15A1, COL16A1, COL17A1, COL1A1, COL1A2, COL20A1, COL27A1, COL2A1, COL3A1, COL4A1, COL4A2, COL4A3, COL4A4, COL4A5, COL4A6, COL5A1, COL5A2, COL5A3, COL6A1, COL6A2, COL6A3, COL8A1, COL8A2, COL9A1, COL9A2, COL9A3, CRK, CRKL, CSK, DMBT1, DNAJC27, DOCK1, ELMO1, ELMO2, FLNA, FLNB, FN1, FYN, HRAS, ILK, ITGA1, ITGA10, ITGA11, ITGA2, ITGA2B, ITGA3, ITGA4, ITGA5, ITGA6, ITGA7, ITGA8, ITGA9, ITGAD, ITGAE, ITGAL, ITGAM, ITGAV, ITGAX, ITGB1, ITGB2, ITGB4, ITGB5, ITGB6, ITGB7, ITGB8, ITGBL1, LAMA1, LAMA2, LAMA3, LAMA4, LAMA5, LAMB1, LAMB2, LAMB3, LAMB4, LAMC1, LAMC2, LAMC3, LIMS1, LIMS2, MAP2K1, MAP2K2, MAP2K3, MAP2K4, MAP3K2, MAP3K3, MAP3K4, MAP3K5, MAPK10, MAPK13, MAPK3, MAPK6, MAPK8, MAPK9, MICALL1, NRAS, NTN4, PARVA, PARVB, PIK3C2A, PIK3C2B, PIK3C3, PIK3CA, PIK3CB, PIK3CD, PIK3CG, PIK3R1, PIK3R2, PIK3R3, PTK2, PTK2B, PTPN12, PXN, RAC1, RAC2, RAF1, RAP1A, RAP1B, RAP2A, RAP2B, RAP2C, RAPGEF1, RHOA, RHOB, RHOC, RND1, RND2, RND3, RRAS, SHC1, SOS1, SOS2, SRC, TLN1, VASP, VCL